# Pancreatin (JP18/USP)
KEGG drug D03322
Also called: Pancreatin (TN)

Efficacy
  Digestant (enzyme)

Classification
  Therapeutic category of drugs in Japan > 2  Agents affecting individual organs > 23  Digestive organ agents > 233  Stomachics and digestives > 2331  Digestive enzymes
  Risk category of Japanese OTC drugs > Third-class OTC drugs > Inorganic and organic chemicals > Pancreatin
  Drugs listed in the Japanese Pharmacopoeia > Chemicals

Comment
  Therapeutic category: 2331
  Product: D03322<JP>

Cross-references
  CAS: 8049-47-6
  PubChem: 17397472
  NIKKAJI: J209.246H
